PDGF receptor beta - PDGF-AB complex
Organism: Mus musculus
Complex Portal accession: CPX-2904
Also called: PDGFRB-PDGFA-PDGFB heterotetramer; PDGFRB-PDGFA-PDGFB complex; PDGFR beta - PDGF-AB heterotetramer; PDGFR beta - PDGF-AB complex; PDGFR receptor beta - PDGF-AB heterotetramer
Assembly: Heterotetramer

Platelet-derived growth factor (PDGF) receptor beta (PDGFRbeta) that is activated by its bound ligand, PDGF-AB dimer (CPX-1875). PDGFRbeta is a tyrosine-protein kinase that acts as a cell-surface receptor for PDGF-AB, and its related C- and D-chains, PDGFC (Q8CI19) and PDGFD (Q925I7). It autophosphorylates on multiple tyrosines upon ligand binding initiating several signalling cascades and phosphorylation of downstream targets. Plays an essential role in the regulation of embryonic development, cell proliferation, cell migration, survival and chemotaxis. Potent mitogen for cells of mesenchymal origin. Required for normal lung alveolar septum formation during embryogenesis, normal development of the gastrointestinal tract, normal development of Leydig cells and spermatogenesis. Required for normal oligodendrocyte development and normal myelination in the spinal cord and cerebellum. Required for normal proliferation and recruitment of pericytes and vascular smooth muscle cells in the central nervous system, skin, lung, heart and placenta. Required for normal blood vessel development, and for normal development of kidney glomeruli. Plays an important role in wound healing.

Properties: Heterotetramer, consisting of a dimeric ligand, PDGF-AB (CPX-2900), and a receptor, PDGFRbeta, that dimerises upon ligand binding.

Gene Ontology: platelet-derived growth factor receptor binding (GO:0005161); platelet-derived growth factor receptor-beta signaling pathway (GO:0035791); growth factor activity (GO:0008083); platelet-derived growth factor receptor-ligand complex (GO:1990270); peptidyl-tyrosine autophosphorylation (GO:0038083); platelet-derived growth factor beta-receptor activity (GO:0005019)

Components:
- Pdgfrb (Platelet-derived growth factor receptor beta, UniProt P05622), 2 copies
- Pdgfa (Platelet-derived growth factor subunit A, UniProt P20033), 1 copy
- Pdgfb (Platelet-derived growth factor subunit B, UniProt P31240), 1 copy

EC: 2.7.10.1
Evidence: biological system reconstruction evidence based on orthology evidence used in manual assertion (ECO:0005544)
References: PMID 15207811, PMID 8440729